Nucleic_acids (cpd29873) in ModelSEED biochemistry

Formed in:
- 0.246 ATP + 0.239 GTP + 0.259 CTP + 0.258 UTP + 0.254 dATP + 0.246 dGTP + 0.268 dCTP + 0.259 TTP <=> Nucleic_acids (rxn31599)
Consumed in:
- 6.799 Protein + 0.781 Amino acid + 0.061 Nucleic_acids <=> Nitrogenous compounds (rxn31598)